Organism: Saccharomyces cerevisiae S288C
EC: 3.1.3.25

## Function
Responsible for the provision of inositol required for synthesis of phosphatidylinositol and polyphosphoinositides.

## Reactions catalysed
D-Myo-inositol 4-phosphate + Water => myo-Inositol + Phosphate
Myo-inositol 1-phosphate + Water => myo-Inositol + Phosphate
1D-myo-Inositol 3-phosphate + Water => myo-Inositol + Phosphate
D-Myo-inositol 4-phosphate + Water => myo-Inositol + Phosphoric acid

Enzyme or complex: Inositol monophosphatase 1 (INM1, UniProt P38710)